terconazole
Homo sapiens, Comparative Toxicogenomics Database, MeSH C037815

Terconazole results in increased expression of protein:
- F3 (PMID 25569083)

Terconazole results in decreased activity of protein:
- KCNH2 (PMID 28551711)

Interactions in context:
- terconazole inhibits the reaction [SLC22A2 protein results in increased uptake of 4-(4-dimethylaminostyryl)-1-methylpyridinium] (PMID 21599003)
